Complex: Dyrk1b-Hnf1a-Pcbd2 complex
Species: Mus musculus
Database: CORUM
Functions: transcription, DNA-templated
Cell line: NIH3T3 cells
Purification: anti tag coimmunoprecipitation
Reference: PMID 11980910

Subunits (3):
- Pcbd2 (pterin 4 alpha carbinolamine dehydratase/dimerization cofactor of hepatocyte nuclear factor 1 alpha (TCF1) 2): Pterin-4-alpha-carbinolamine dehydratase 2
- Dyrk1b (dual-specificity tyrosine phosphorylation regulated kinase 1b): Dual specificity tyrosine-phosphorylation-regulated kinase 1B
- Hnf1a (HNF1 homeobox A): Hepatocyte nuclear factor 1-alpha
